L-ribulose-5-phosphate (cpd00808) in ModelSEED biochemistry

formula C5H9O8P, charge -2, mass 229.0; SMILES O=C(CO)[C@@H](O)[C@@H](O)COP(=O)([O-])[O-]; InChIKey FNZLKVNUWIIPSJ-CRCLSJGQSA-L

Synonyms: 5-O-phosphonato-L-erythro-pent-2-ulose; 5-O-phosphonato-L-ribulose; L-Ribulose 5-phosphate; L-erythro-pent-2-ulose 5-phosphate; L-ribulose 5-phosphate; L-ribulose 5-phosphate dianion; L-ribulose-5-P; ribulose-5-P

KEGG C01101; MetaCyc L-RIBULOSE-5-P; ChEBI 58226; BiGG ru5p__L

Formed in:
- ATP + L-Ribulose <=> ADP + H+ + L-ribulose-5-phosphate (rxn01763, EC 2.7.1.16)
- NADP + 6-Phospho-D-gluconate <=> NADPH + CO2 + L-ribulose-5-phosphate (rxn33859, EC 1.1.1.44)
- ATP + Ribulose <=> ADP + H+ + L-ribulose-5-phosphate (rxn33868, EC 2.7.1.47)
- L-ribulose-5-phosphate [inside] <=> L-ribulose-5-phosphate [outside] (rxn34153)
Consumed in:
- L-ribulose-5-phosphate <=> L-Xylulose 5-phosphate (rxn02321, EC 5.-.-.-, 5.1.3.1)
- L-ribulose-5-phosphate <=> D-Xylulose5-phosphate (rxn04082, EC 5.1.3.4)
- L-ribulose-5-phosphate <=> ribose-5-phosphate (rxn33860, EC 5.3.1.6)
- L-ribulose-5-phosphate <=> Cytosolic Ribose 5 Phosphate (rxn33861, EC 5.3.1.6)
- ATP + L-ribulose-5-phosphate <=> ADP + H+ + D-Ribulose 1,5-bisphosphate (rxn33877, EC 2.7.1.19)